Pathway: phospholipid metabolism
Organism: Cereibacter sphaeroides (strain ATCC 17025 / ATH 2.4.3) (Rhodobacter sphaeroides)

Class: Lipid metabolism

Member: Phosphate acyltransferase, gene plsX (Rsph17025_1911), UniProt A4WTT8, EC 2.3.1.274
  a fatty acyl-[ACP] + phosphate = an acyl phosphate + holo-[ACP] [RHEA:42292]
  Location: Cytoplasm
  Function: Catalyzes the reversible formation of acyl-phosphate (acyl-PO(4)) from acyl-[acyl-carrier-protein] (acyl-ACP). This enzyme utilizes acyl-ACP as fatty acyl donor, but not acyl-CoA.
  Evidence for the pathway: by sequence model
Member: Glycerol-3-phosphate acyltransferase, gene plsY (Rsph17025_0221), UniProt A4WP17, EC 2.3.1.275
  an acyl phosphate + sn-glycerol 3-phosphate = a 1-acyl-sn-glycero-3-phosphate + phosphate [RHEA:34075]
  Location: Cell inner membrane; Multi-pass membrane protein
  Evidence for the pathway: by sequence model
